Causal activity model. Organism: Homo sapiens.

1. protein serine/threonine kinase activity, enabled by GSK3B [direct assay: PMID 15448698]
   input: SNAI1 [PMID 15448698]
   occurs in: nucleus [PMID 15448698]
   part of: negative regulation of epithelial to mesenchymal transition [PMID 15448698]
   provides input for step 2 (FBXO11 ubiquitin-like ligase-substrate adaptor activity) [direct assay: PMID 15448698]

2. ubiquitin-like ligase-substrate adaptor activity, enabled by FBXO11 [direct assay: PMID 25827072]
   input: SNAI1 [PMID 25827072]
   occurs in: nucleus [PMID 25827072]
   part of: proteasome-mediated ubiquitin-dependent protein catabolic process (part of negative regulation of epithelial to mesenchymal transition) [PMID 25827072]
   provides input for step 3 (RBX1 ubiquitin protein ligase activity) [direct assay: PMID 29059170]

3. ubiquitin protein ligase activity, enabled by RBX1 [direct assay: PMID 11027288]
   input: SNAI1 [PMID 25827072]
   occurs in: nucleus [PMID 11027288]
   part of: proteasome-mediated ubiquitin-dependent protein catabolic process [PMID 23453970]
   directly negatively regulates (-) step 4 (SNAI1 DNA-binding transcription repressor activity, RNA polymerase II-specific) [author statement without traceable support: PMID 38418882]

4. DNA-binding transcription repressor activity, RNA polymerase II-specific, enabled by SNAI1 [direct assay: PMID 11912130, PMID 20562920]
   occurs in: nucleus [PMID 15448698, PMID 19955572, PMID 23288509]
   part of: epithelial to mesenchymal transition [PMID 16096638]

Gene products: FBXO11, GSK3B, RBX1, SNAI1

Model: The SCF(FBXO11) complex mediates ubiquitination and degradation of GSK3B-phosphorylated SNAI1 (Human).